E3 ubiquitin ligase: Rnf186 (ring finger protein 186)
Species: Mus musculus
Database: UbiBrowser, known E3 ligase substrates
Description: E3 family: RING

Substrates (1):
- Ephb2 (Eph receptor B2): Upon stimulation by ligand EFNB1 (ephrin B1), EPHB2 is ubiquitinated by RNF186 at Lys892, and further recruits MAP1LC3B for autophagy; PMID 33280498
